A lipid-related gene of Arabidopsis thaliana (LIPID MAPS Proteome Database).

GO function: kinase activity (IEA); methyltransferase activity (IEA)
Domains: MORN motif

Together, these records describe AT1G21920, Histone H3 K4-specific methyltransferase SET7/9 family protein (Arabidopsis thaliana).